RXRalpha-NCOA1 activated retinoic acid receptor complex
Organism: Mus musculus
Complex Portal accession: CPX-5343
Also called: RXRA-SRC1 complex; NR2B1-SRC1 complex; NR2B1-NCOA1 complex; RXRA-NCOA1 activated retinoic acid receptor complex
Assembly: Heterotetramer

Member of the nuclear receptor (NR) family of ligand-regulated transcription factor complexes controlling the expression of numerous genes with a role in cellular differentiation, proliferation and apoptosis. The 9-cis retinoic acid receptor (retinoid X receptor, Rxra) is an important member of the nuclear receptor family because it forms heterodimers with many other receptors, including the all-trans retinoic acid receptors (RARs). Like other NRs, Rxra contains DNA-binding and ligand-binding domain (DBD, LBD). In the absence of agonist, the complex recruits the corepressor proteins NCoR or SMRT and associated factors such as histone deacetylases or DNA-methyl transferases that may lead to an inactive condensed chromatin structure, preventing transcription. Upon ligand binding, RXRs undergo a conformational change that results in the release of corepressors and transcriptional coactivators, such as Ncoa1, are recruited to the LBD which activates transcription.

Properties: Coactivator Ncoa1 contains an LXXLL motif (where X is any amino acid) which forms strong ligand-dependent interactions with members of the retinoic acid receptor superfamily of proteins. Unusually for class II nuclear receptors, Rxra also forms transcriptionally active homodimers (CPX-672) although their physiological significance is not clear.

Gene Ontology: transcription regulator complex (GO:0005667); positive regulation of transcription from RNA polymerase II promoter (GO:0045944); RNA polymerase II regulatory region sequence-specific DNA binding (GO:0000977); retinoic acid binding (GO:0001972); retinoic acid-responsive element binding (GO:0044323); nuclear receptor activity (GO:0004879)

Components:
- Rxra (Retinoic acid receptor RXR-alpha, UniProt P28700), 2 copies
- Ncoa1 (Nuclear receptor coactivator 1, UniProt P70365), 2 copies

Ligands: 9-cis-retinoic acid (CHEBI:50648)
Evidence: biological system reconstruction evidence based on orthology evidence used in manual assertion (ECO:0005544)
References: PMID 19917671, PMID 20682316, PMID 21049972, PMID 9430642